Ankrah2021 - Genome scale metabolic model of Drosophila gut microbe Lactobacillus brevis (BioModels MODEL2002040005): Lipopolysaccharide biosynthesis
Organism: Levilactobacillus brevis
1 reaction.

- dTDP-6-deoxy-L-mannose + NADP+ <-> dTDP-4-dehydro-6-deoxy-L-mannose + H+ + NADPH in the cytoplasm. DTDP-4-dehydrorhamnose reductase (EC 1.1.1.133), no gene assigned.